Curated chemical-gene interactions, Comparative Toxicogenomics Database
Organism: organism not stated

The compound results in decreased activity of:
- PDE3A (PMID 20586925)

Compound: cilostamide (MeSH C021294)
